Reaction: S-adenosyl-L-homocysteine (MNXM1102167) + (S)-coclaurine (MNXM1370976) + H(+) (MNXM1) = (S)-S-adenosyl-L-methionine (MNXM1363766) + norcoclaurine (MNXM1371123)
Mass and charge balanced.
Compounds:
- S-adenosyl-L-homocysteine (MNXM1102167; chebi:57856), C14H20N6O5S, charge 0, SMILES NC1=NC=NC2=C1N=CN2[C@@H]1O[C@H](CSCC[C@H]([NH3+])C(=O)[O-])[C@@H](O)[C@H]1O
- (S)-coclaurine (MNXM1370976; chebi:57581), C17H20NO3, charge 1, SMILES COC1=C(O)C=C2C(=C1)CC[NH2+][C@H]2CC1=CC=C(O)C=C1
- H(+) (MNXM1; mnx:PROTON), H, charge 1, SMILES [H+]
- (S)-S-adenosyl-L-methionine (MNXM1363766; chebi:142094), C15H23N6O5S, charge 1, SMILES C[S@@+](CC[C@H]([NH3+])C(=O)[O-])C[C@H]1O[C@@H](N2C=NC3=C2N=CN=C3N)[C@H](O)[C@@H]1O
- norcoclaurine (MNXM1371123; chebi:58482), C16H18NO3, charge 1, SMILES OC1=CC=C(CC2[NH2+]CCC3=C2C=C(O)C(O)=C3)C=C1

The same reaction in each source database:
- SABIO-RK: S-Adenosyl-L-methionine + (R,S)-Norcoclaurine = S-Adenosyl-L-homocysteine + (R,S)-Coclaurine

Names: (RS)-norcoclaurine 6-O-methyltransferase
EC numbers: 2.1.1.128 ((RS)-norcoclaurine 6-O-methyltransferase)
Source identifiers: SABIO-RK 4779
MetaNetX MNXR149141
